Fluticasone furoate and vilanterol trifenatate
KEGG drug D10501
Also called: Breo ellipta (TN); Relvar ellipita (TN)

[Properties]
* Component: Fluticasone furoate, (Vilanterol trifenatate | Vilanterol)

[Efficacy]
* Antiasthmatic

[Diseases]
* Chronic obstructive pulmonary disease
* Asthma

[Metabolism]
* Enzyme: CYP3A4

[Interactions]
* Drug interaction

[Class]
* Metabolizing enzyme substrate
* DG01633  CYP3A/CYP3A4 substrate
* DG02913  CYP3A4 substrate

[Classification]
* Anatomical Therapeutic Chemical (ATC) classification > R RESPIRATORY SYSTEM > R03 DRUGS FOR OBSTRUCTIVE AIRWAY DISEASES > R03A ADRENERGICS, INHALANTS > R03AK Adrenergics in combination with corticosteroids or other drugs, excl. anticholinergics > R03AK10 Vilanterol and fluticasone furoate
* USP drug classification > Respiratory Tract/Pulmonary Agents > Bronchodilator Combinations > Fluticasone Furoate/ Vilanterol Trifenatate
* Therapeutic category of drugs in Japan > 2  Agents affecting individual organs > 22  Respiratory organ agents > 229  Miscellaneous > 2290  Miscellaneous
* Drug groups > Metabolizing enzyme substrate > DG01633  CYP3A/CYP3A4 substrate > DG02913  CYP3A4 substrate
* New drug approvals in the USA [br08319.html] > New molecular entities and new therapeutic biological products
* New drug approvals in Europe [br08329.html] > European public assessment reports (EPAR) authorised medicine
* New drug approvals in Japan [br08318.html] > Drugs with new active ingredients
* New drug approvals in the USA, Europe and Japan [br08328.html] > Approval dates by FDA, EMA and PMDA
* Drug metabolizing enzymes and transporters [br08309.html] > Drug metabolizing enzymes

[Comment]
* Therapeutic category: 2290
* ATC code: R03AK10
* Product: D10501<JP/US>

[Cross-references]
* PubChem: 172232594
